BM 910228
Homo sapiens, Comparative Toxicogenomics Database, MeSH C103832

Effects on cell and tissue processes:
- BM 910228 inhibits the reaction [TNF results in increased apoptotic process], in Human Umbilical Vein Endothelial Cells (PMID 11127444)
